Crtac1 (MGI:MGI:1920082)
GO-CAM causal activity model. Organism: Mus musculus.

Annotated activities:
- Crtac1 acts causally upstream of or within negative regulation of receptor binding [direct assay: PMID 21817055]
- Crtac1 acts causally upstream of or within olfactory bulb development [mutant phenotype: PMID 21817055]
- Crtac1 acts causally upstream of or within axonal fasciculation (occurs in olfactory lobe) [mutant phenotype: PMID 21817055]
- Crtac1 has protein binding; input Rtn4r [physical interaction: PMID 21817055]
Other statements:
- Crtac1 (located in growth cone (part of olfactory lobe)) [direct assay: PMID 21817055]